Pathway: urea degradation
Organism: Pseudomonas aeruginosa (strain UCBPP-PA14)

Class: Nitrogen metabolism

Sub-pathway: CO(2) and NH(3) from urea (urease route)
Step 1 of 1: Urease subunit gamma, gene ureA (PA14_64350), UniProt Q02FF4, EC 3.5.1.5
  urea + 2 H2O + H(+) = hydrogencarbonate + 2 NH4(+) [RHEA:20557]
  Location: Cytoplasm
  Evidence for the pathway: by sequence model
Step 1 of 1: Urease subunit beta, gene ureB (PA14_64370), UniProt Q02FF2, EC 3.5.1.5
  urea + 2 H2O + H(+) = hydrogencarbonate + 2 NH4(+) [RHEA:20557]
  Location: Cytoplasm
  Evidence for the pathway: by sequence model
